LST1 (leukocyte specific transcript 1)
Homo sapiens, OmniPath curated transcription factor targets

Targets, with the resources that list them (1):
- NR0B2 (nuclear receptor subfamily 0 group B member 2): KEGG
